Pathway figure: Metabolomic Profiling of Hormone-Dependent Cancers: A Bird’s Eye View
Paper: Metabolomic Profiling of Hormone-Dependent Cancers: A Bird’s Eye View. Stacy M. Lloyd, et al. Trends Endocrinol Metab. ;26(9):477-485. PMC4560106, F2

Caption: Major metabolic changes in the development of hormone-dependent breast cancer promote increased production of lipids used for the plasma membrane, nucleotides for DNA synthesis, and amino acids (AAs) for protein synthesis. This is supported through metabolic alterations, which include increased uptake of choline to synthesize lipids. Additionally, uptake of glycine and formate increase, to support production of nucleotides and AAs. It has been found that hormone-dependent cancers exhibit increased glucose consumption and aerobic glycolysis, increasing lactate production and pentose phosphate pathway (PPP) intermediates, which also fuels nucleotide production. In contrast ER−, or hormone-independent, breast cancers exhibit a shift from glycolysis towards glutamine consumption to fuel the tricarboxylic acid (TCA) cycle as well as donate nitrogen and carbon as precursors for proteinogenic AAs and nucleotides. Red indicates significant increase in either metabolite or enzymatic pathway activity.
